# Delavirdine mesylate
KEGG compound C08087
Also called: Delavirdine mesilate

Properties
- Formula: C22H28N6O3S. CH4SO3
- Exact mass: 552.1825
- Mol weight: 552.6668

Comment
- Same as: D00895

Cross-references
- CAS: 147221-93-0
- PubChem: 10287
- ChEBI: 4379
- NIKKAJI: J588.363F
